Janus kinase 1
Class: enzyme
Family: Janus kinase (JakA) family
Genes: human JAK1; mouse Jak1; rat Jak1

Ligands:
- Approved drug: deucravacitinib (allosteric modulator, inhibition; pIC50 9.0; human; PMID 31318208)
- Approved drug: abrocitinib (inhibitor, inhibition, selective; pIC50 7.5; human; PMID 29298069)
- Approved drug: baricitinib (inhibitor, inhibition; pIC50 8.2; human; PMID 20363976)
- Approved drug: baricitinib (inhibitor, inhibition; pIC50 8.4; human; PMID 24417533)
- Approved drug: bezacitinib (inhibitor, inhibition; pIC50 7.7; human)
- Approved drug: brepocitinib (inhibitor, inhibition; pIC50 7.8; human; PMID 30113844)
- Approved drug: delgocitinib (inhibitor, inhibition, non-selective; pIC50 8.6; human; PMID 32511913)
- Approved drug: delgocitinib (inhibitor, inhibition; pKi 8.7; human; PMID 25387665)
- Approved drug: deuruxolitinib (inhibitor, inhibition; human)
- Approved drug: fedratinib (inhibitor, inhibition; pIC50 7.0; human; PMID 21106455)
- Approved drug: filgotinib (inhibitor, inhibition; pIC50 8.0; human; PMID 24006460)
- Approved drug: filgotinib (inhibitor, inhibition, selective; pIC50 6.4; human; PMID 24417533)
- Approved drug: golidocitinib (inhibitor, inhibition, selective; pIC50 7.2; human; PMID 32297743)
- Approved drug: ivarmacitinib (inhibitor, inhibition; pIC50 8.7; human)
- Approved drug: momelotinib (inhibitor, inhibition; pIC50 7.6; human; PMID 28188131)
- Approved drug: momelotinib (inhibitor, inhibition; pIC50 8.0; human; PMID 19295546)
- Approved drug: pacritinib (inhibitor, inhibition; pIC50 5.9; human; PMID 21604762)
- Approved drug: peficitinib (inhibitor, inhibition; pIC50 8.4; human; PMID 28117214)
- Approved drug: ritlecitinib (inhibitor, inhibition; pIC50 5.8; human; PMID 28139931)
- Approved drug: ruxolitinib (inhibitor, inhibition; pIC50 8.2; human; PMID 24417533)
- Approved drug: ruxolitinib (inhibitor, inhibition; pIC50 8.5-10.1; human; PMID 20130243, 23061660)
- Approved drug: tofacitinib (inhibitor, inhibition; pIC50 7.8; human; PMID 24417533)
- Approved drug: upadacitinib (inhibitor, inhibition, selective; pIC50 8.5; human)
- Approved drug: upadacitinib (inhibitor, inhibition, selective; pIC50 7.4; human)
- AZD1480 (inhibitor, inhibition; pIC50 8.5; human; PMID 21138246)
- BMS-911543 (inhibitor, inhibition; pIC50 6.4; human; PMID 22015772)
- CEE321 (inhibitor, inhibition, family selective; pIC50 7.3; human; PMID 36657024)
- GDC-0214 (inhibitor, inhibition; pKi 9.6; human; PMID 30463918)
- JAK inhibitor 17b (inhibitor, inhibition; pIC50 6.9; human; PMID 30460842)
- JAK inhibitor 20a (inhibitor, inhibition; pIC50 8.5; human; PMID 30460842)
- JAK3 inhibitor 32 (inhibitor, inhibition; pIC50 5.6; human; PMID 30423248)
- JAK3 inhibitor 34 (inhibitor, inhibition; pIC50 5.5; human; PMID 30423248)
- JAK3 inhibitor II (inhibitor, inhibition; pIC50 5.0; human; PMID 18094329)
- JAK3 inhibitor IV (inhibitor, inhibition; pIC50 4.4; human; PMID 10741557)
- LASW1393 (inhibitor, inhibition; pIC50 8.3; human; PMID 31609613)
- NIK inhibitor 12f (inhibitor, inhibition; pIC50 6.7; human; PMID 32479083)
- PF-06263276 (inhibitor, inhibition, family selective; pIC50 8.7; human; PMID 27983835)
- PF-956980 (inhibitor, inhibition, non-selective; pIC50 8.1; human; PMID 32352776)
- SAR-20347 (inhibitor, inhibition, selective; pIC50 7.2; human; PMID 25156366)
- SAR-20347 (inhibitor, inhibition, selective; pIC50 7.6; human; PMID 25156366)
- SDC-1801 (inhibitor, inhibition; pIC50 7.7; human)
- WXFL10203614 (inhibitor, inhibition; pIC50 8.0; human; PMID 28352114)
- XL019 (inhibitor, inhibition; pIC50 6.9; human; PMID 23127890)
- blovacitinib (inhibitor, inhibition; pIC50 8.5; human; PMID 36512734)
- cerdulatinib (inhibitor, inhibition, non-selective; pIC50 7.9; human; PMID 25253883)
- compound 13ac [PMID: 33256400] (inhibitor, inhibition; pIC50 7.4; human; PMID 33256400)
- compound 19a [PMID: 24359159] (inhibitor, inhibition; pIC50 8.5; human; PMID 24359159)
- compound 25ap [PMID: 37796543] (inhibitor, inhibition; pIC50 8.2; human; PMID 37796543)
- compound 30 [PMID: 37057760] (inhibitor, inhibition; pIC50 7.4; human; PMID 37057760)
- compound 5e [PMID: 28580438] (inhibitor, inhibition; pKd 7.6; human; PMID 28580438)
- compound 8l [PMID: 36053746] (inhibitor, inhibition; pIC50 8.1; human; PMID 36053746)
- decernotinib (inhibitor, inhibition; pIC50 7.9; human; PMID 24417533)
- decernotinib (inhibitor, inhibition; pIC50 6.9; human; PMID 24417533)
- embricitinib (inhibitor, inhibition; pIC50 9.8; human)
- faronoltinib (inhibitor, inhibition; pIC50 7.6; human; PMID 31670517)
- girocitinib (inhibitor, inhibition; pIC50 8.0; human)
- ilginatinib (inhibitor, inhibition; pIC50 7.5; human; PMID 22829185)
- itacitinib (inhibitor, inhibition; pIC50 8.3; human)
- izencitinib (inhibitor, inhibition; pKi 10.0; human)
- lepzacitinib (inhibitor, inhibition; pIC50 8.0; human)
- lirucitinib (inhibitor, inhibition; pIC50 6.0-7.0; human)
- londamocitinib (inhibitor, inhibition, selective; pIC50 8.5; human)
- lorpucitinib (inhibitor, inhibition; pIC50 9.4; human)
- nezulcitinib (inhibitor, inhibition, non-selective; pKi 10.2; human)
- oclacitinib (inhibitor, inhibition, non-selective; pIC50 8.0; human)
- povorcitinib (inhibitor, inhibition; pIC50 6.5; human)
- ropsacitinib (inhibitor, inhibition; pIC50 6.4; human; PMID 32787094)
- solcitinib (inhibitor, inhibition, selective; pIC50 8.2; human)
- vexicitinib (inhibitor, inhibition; pIC50 7.7; human)
- zemprocitinib (inhibitor, inhibition; pIC50 8.2; human)
- zotiraciclib (inhibitor, inhibition; pIC50 7.2; human; PMID 21860433)
- SJ988497 (binding; pKd 8.0; human; PMID 34110416)